Beta oxidation of even-chain fatty acids (peroxisomal) in Homo sapiens
Subsystem of Human-GEM, a genome-scale metabolic model of Homo sapiens. It holds 47 reactions and 6 genes.

1. 12,15,18,21-tetracosatetraenoyl-CoA oxidation (MAR03053)
   12,15,18,21-tetracosatetraenoyl-CoA + 11 CoA + 7 FAD + 11 H2O + 11 NAD+ => 12 acetyl-CoA + 7 FADH2 + 11 H+ + 11 NADH  (peroxisome)

2. (9Z,12Z,15Z,18Z,21Z)-tetracosapentaenoyl-CoA oxidation (MAR03054)
   (9Z,12Z,15Z,18Z,21Z)-tetracosapentaenoyl-CoA + 11 CoA + 6 FAD + 11 H2O + 11 NAD+ => 12 acetyl-CoA + 6 FADH2 + 11 H+ + 11 NADH  (peroxisome)

3. (9Z,12Z,15Z,18Z)-tetracosatetraenoyl-CoA oxidation (MAR03055)
   (9Z,12Z,15Z,18Z)-tetracosatetraenoyl-CoA + 11 CoA + 11 FAD + 11 H2O + 11 NAD+ => 12 acetyl-CoA + 11 FADH2 + 3 H+ + 11 NADH  (peroxisome)

4. acyl-CoA oxidase (hexacosanoyl-CoA) (MAR03057), EC 1.3.3.6
   FAD + hexacosanoyl-CoA => (2E)-hexacosenoyl-CoA + FADH2  (peroxisome)
   Genes: ACOX3 or ACOX1
   Evidence: PMID 7876265, 17458872

5. enoyl-CoA hydratase ((2E)-hexacosenoyl-CoA) (MAR03058), EC 4.2.1.17
   (2E)-hexacosenoyl-CoA + H2O => 3-hydroxyhexacosanoyl-CoA  (peroxisome)
   Genes: HSD17B4
   Evidence: PMID 16385454, 8902629, 9089413

6. 3-hydroxyacyl-CoA dehydrogenase (3-hydroxyhexacosanoyl-CoA) (MAR03059), EC 1.1.1.35, 1.1.1.211
   3-hydroxyhexacosanoyl-CoA + NAD+ => 3-oxohexacosanoyl-CoA + H+ + NADH  (peroxisome)
   Genes: HSD17B4
   Evidence: PMID 16385454, 8902629, 9089413

7. acetyl-CoA C-acyltransferase (3-oxohexacosanoyl-CoA) (MAR03060), EC 2.3.1.16
   3-oxohexacosanoyl-CoA + CoA => acetyl-CoA + tetracosanoyl-CoA  (peroxisome)
   Genes: ACAA1 or SCP2
   Evidence: PMID 1679347

8. acyl-CoA oxidase (tetracosanoyl-CoA) (MAR03062), EC 1.3.3.6
   FAD + tetracosanoyl-CoA => (2E)-tetracosenoyl-CoA + FADH2  (peroxisome)
   Genes: ACOX3 or ACOX1

9. enoyl-CoA hydratase ((2E)-tetracosenoyl-CoA) (MAR03063), EC 4.2.1.17
   (2E)-tetracosenoyl-CoA + H2O => 3-hydroxytetracosanoyl-CoA  (peroxisome)
   Genes: HSD17B4

10. 3-hydroxyacyl-CoA dehydrogenase (3-hydroxytetracosanoyl-CoA) (MAR03064), EC 1.1.1.35, 1.1.1.211
   3-hydroxytetracosanoyl-CoA + NAD+ => 3-oxotetracosanoyl-CoA + H+ + NADH  (peroxisome)
   Genes: HSD17B4

11. acetyl-CoA C-acyltransferase (3-oxotetracosanoyl-CoA) (MAR03065), EC 2.3.1.16
   3-oxotetracosanoyl-CoA + CoA => acetyl-CoA + docosanoyl-CoA  (peroxisome)
   Genes: ACAA1 or SCP2

12. acyl-CoA oxidase (docosanoyl-CoA) (MAR03066), EC 1.3.3.6
   docosanoyl-CoA + FAD => (2E)-docosenoyl-CoA + FADH2  (peroxisome)
   Genes: ACOX3 or ACOX1

13. enoyl-CoA hydratase ((2E)-docosenoyl-CoA) (MAR03067), EC 4.2.1.17
   (2E)-docosenoyl-CoA + H2O => 3-hydroxydocosanoyl-CoA  (peroxisome)
   Genes: EHHADH or HSD17B4

14. 3-hydroxyacyl-CoA dehydrogenase (3-hydroxydocosanoyl-CoA) (MAR03068), EC 1.1.1.35, 1.1.1.211
   3-hydroxydocosanoyl-CoA + NAD+ => 3-oxodocosanoyl-CoA + H+ + NADH  (peroxisome)
   Genes: HSD17B4 or EHHADH

15. acetyl-CoA C-acyltransferase (3-oxodocosanoyl-CoA) (MAR03069), EC 2.3.1.16
   3-oxodocosanoyl-CoA + CoA => acetyl-CoA + eicosanoyl-CoA  (peroxisome)
   Genes: ACAA1 or SCP2

16. acyl-CoA oxidase (eicosanoyl-CoA) (MAR03070), EC 1.3.3.6
   eicosanoyl-CoA + FAD => (2E)-eicosenoyl-CoA + FADH2  (peroxisome)
   Genes: ACOX3 or ACOX1

17. enoyl-CoA hydratase ((2E)-eicosenoyl-CoA) (MAR03071), EC 4.2.1.17
   (2E)-eicosenoyl-CoA + H2O => 3-hydroxyeicosanoyl-CoA  (peroxisome)
   Genes: HSD17B4 or EHHADH

18. 3-hydroxyacyl-CoA dehydrogenase (3-hydroxyeicosanoyl-CoA) (MAR03072), EC 1.1.1.35, 1.1.1.211
   3-hydroxyeicosanoyl-CoA + NAD+ => 3-oxoeicosanoyl-CoA + H+ + NADH  (peroxisome)
   Genes: HSD17B4 or EHHADH

19. acetyl-CoA C-acyltransferase (3-oxoeicosanoyl-CoA) (MAR03073), EC 2.3.1.16
   3-oxoeicosanoyl-CoA + CoA => acetyl-CoA + stearoyl-CoA  (peroxisome)
   Genes: ACAA1 or SCP2

20. acyl-CoA oxidase (stearoyl-CoA) (MAR03074), EC 1.3.3.6
   FAD + stearoyl-CoA => (2E)-octadecenoyl-CoA + FADH2  (peroxisome)
   Genes: ACOX3 or ACOX1

21. enoyl-CoA hydratase ((2E)-octadecenoyl-CoA) (MAR03075), EC 4.2.1.17
   (2E)-octadecenoyl-CoA + H2O => 3-hydroxyoctadecanoyl-CoA  (peroxisome)
   Genes: HSD17B4 or EHHADH

22. 3-hydroxyacyl-CoA dehydrogenase (3-hydroxyoctadecanoyl-CoA) (MAR03076), EC 1.1.1.35, 1.1.1.211
   3-hydroxyoctadecanoyl-CoA + NAD+ => 3-oxooctadecanoyl-CoA + H+ + NADH  (peroxisome)
   Genes: HSD17B4 or EHHADH

23. acetyl-CoA C-acyltransferase (3-oxooctadecanoyl-CoA) (MAR03077), EC 2.3.1.16
   3-oxooctadecanoyl-CoA + CoA => acetyl-CoA + palmitoyl-CoA  (peroxisome)
   Genes: ACAA1 or SCP2

24. acyl-CoA oxidase (palmitoyl-CoA) (MAR03078), EC 1.3.3.6
   FAD + palmitoyl-CoA => (2E)-hexadecenoyl-CoA + FADH2  (peroxisome)
   Genes: ACOX3 or ACOX1
   Evidence: PMID 17603022, 6240978, 7876265

25. (S)-3-Hydroxyhexadecanoyl-CoA hydro-lyase (MAR03079), EC 4.2.1.17
   (2E)-hexadecenoyl-CoA + H2O => (S)-3-hydroxyhexadecanoyl-CoA  (peroxisome)
   Genes: HSD17B4 or EHHADH
   Evidence: PMID 8012501, 8188243

26. (S)-3-Hydroxyhexadecanoyl-CoA:NAD+ oxidoreductase (MAR03080), EC 1.1.1.35, 1.1.1.211
   (S)-3-hydroxyhexadecanoyl-CoA + NAD+ => 3-oxopalmitoyl-CoA + H+ + NADH  (peroxisome)
   Genes: HSD17B4 or EHHADH
   Evidence: PMID 10231530, 10329704, 1550553, 1651711, 7150615, 8188243, 8687463, 9553139

27. myristoyl-CoA:acetylCoA C-myristoyltransferase (MAR03081), EC 2.3.1.16
   3-oxopalmitoyl-CoA + CoA => acetyl-CoA + myristoyl-CoA  (peroxisome)
   Genes: ACAA1 or SCP2
   Evidence: PMID 10706581, 1121274, 1679347, 3194209, 6378901, 8241273

28. acyl-CoA oxidase (myristoyl-CoA) (MAR03082), EC 1.3.3.6
   FAD + myristoyl-CoA => (2E)-tetradecenoyl-CoA + FADH2  (peroxisome)
   Genes: ACOX3 or ACOX1
   Evidence: PMID 17603022, 6240978, 7876265

29. (S)-3-Hydroxytetradecanoyl-CoA hydro-lyase (MAR03083), EC 4.2.1.17
   (2E)-tetradecenoyl-CoA + H2O => (S)-3-hydroxytetradecanoyl-CoA  (peroxisome)
   Genes: HSD17B4 or EHHADH
   Evidence: PMID 8012501, 8188243

30. (S)-3-Hydroxytetradecanoyl-CoA:NAD+ oxidoreductase (MAR03084), EC 1.1.1.35, 1.1.1.211
   (S)-3-hydroxytetradecanoyl-CoA + NAD+ => 3-oxotetradecanoyl-CoA + H+ + NADH  (peroxisome)
   Genes: HSD17B4 or EHHADH
   Evidence: PMID 10231530, 10329704, 1550553, 1651711, 7150615, 8188243, 8687463, 9553139

31. Lauroyl-CoA:acetyl-CoA C-acyltransferase (MAR03085), EC 2.3.1.16
   3-oxotetradecanoyl-CoA + CoA => acetyl-CoA + lauroyl-CoA  (peroxisome)
   Genes: ACAA1 or SCP2
   Evidence: PMID 1121274, 1679347, 3194209, 6378901, 8241273

32. acyl-CoA oxidase (lauroyl-CoA) (MAR03086), EC 1.3.3.6
   FAD + lauroyl-CoA => (2E)-dodecenoyl-CoA + FADH2  (peroxisome)
   Genes: ACOX3 or ACOX1
   Evidence: PMID 17603022, 6240978, 7876265

33. (S)-3-Hydroxydodecanoyl-CoA hydro-lyase (MAR03087), EC 4.2.1.17
   (2E)-dodecenoyl-CoA + H2O => (S)-3-hydroxydodecanoyl-CoA  (peroxisome)
   Genes: HSD17B4 or EHHADH
   Evidence: PMID 8012501, 8188243

34. (S)-3-hydroxydodecanoyl-CoA:NAD+ oxidoreductase (MAR03088), EC 1.1.1.35, 1.1.1.211
   (S)-3-hydroxydodecanoyl-CoA + NAD+ => 3-oxododecanoyl-CoA + H+ + NADH  (peroxisome)
   Genes: HSD17B4 or EHHADH
   Evidence: PMID 10231530, 10329704, 1550553, 1651711, 7150615, 8188243, 8687463, 9553139

35. Decanoyl-CoA:acetyl-CoA C-acyltransferase (MAR03089), EC 2.3.1.16
   3-oxododecanoyl-CoA + CoA => acetyl-CoA + decanoyl-CoA  (peroxisome)
   Genes: ACAA1 or SCP2
   Evidence: PMID 1121274, 1679347, 3194209, 6378901, 8241273

36. acyl-CoA oxidase (decanoyl-CoA) (MAR03090), EC 1.3.3.6
   decanoyl-CoA + FAD => (2E)-decenoyl-CoA + FADH2  (peroxisome)
   Genes: ACOX3 or ACOX1
   Evidence: PMID 17603022, 6240978, 7876265

37. (S)-Hydroxydecanoyl-CoA hydro-lyase (MAR03091), EC 4.2.1.17
   (2E)-decenoyl-CoA + H2O => (S)-hydroxydecanoyl-CoA  (peroxisome)
   Genes: EHHADH or HSD17B4
   Evidence: PMID 8012501, 8188243

38. (S)-hydroxydecanoyl-CoA:NAD+ oxidoreductase (MAR03092), EC 1.1.1.35, 1.1.1.211
   (S)-hydroxydecanoyl-CoA + NAD+ => 3-oxodecanoyl-CoA + H+ + NADH  (peroxisome)
   Genes: HSD17B4 or EHHADH
   Evidence: PMID 10231530, 10329704, 1550553, 1651711, 7150615, 8188243, 8687463, 9553139

39. Octanoyl-CoA:acetyl-CoA C-acyltransferase (MAR03093), EC 2.3.1.16
   3-oxodecanoyl-CoA + CoA => acetyl-CoA + octanoyl-CoA  (peroxisome)
   Genes: ACAA1 or SCP2
   Evidence: PMID 1121274, 1679347, 3194209, 6378901, 8241273

40. acyl-CoA oxidase (octanoyl-CoA) (MAR03094), EC 1.3.3.6
   FAD + octanoyl-CoA => (2E)-octenoyl-CoA + FADH2  (peroxisome)
   Genes: ACOX3 or ACOX1
   Evidence: PMID 13295225, 3597357

41. (S)-Hydroxyoctanoyl-CoA hydro-lyase (MAR03095), EC 4.2.1.17
   (2E)-octenoyl-CoA + H2O => (S)-hydroxyoctanoyl-CoA  (peroxisome)
   Genes: HSD17B4 or EHHADH
   Evidence: PMID 8012501, 8188243, 13295248

42. (S)-hydroxyoctanoyl-CoA:NAD+ oxidoreductase (MAR03096), EC 1.1.1.35, 1.1.1.211
   (S)-hydroxyoctanoyl-CoA + NAD+ => 3-oxooctanoyl-CoA + H+ + NADH  (peroxisome)
   Genes: HSD17B4 or EHHADH
   Evidence: PMID 10231530, 10329704, 1550553, 1651711, 7150615, 8188243, 8687463, 9553139

43. Hexanoyl-CoA:acetyl-CoA C-acyltransferase (MAR03097), EC 2.3.1.16
   3-oxooctanoyl-CoA + CoA => acetyl-CoA + hexanoyl-CoA  (peroxisome)
   Genes: ACAA1 or SCP2
   Evidence: PMID 1121274, 1679347, 3194209, 6378901, 8241273, 1550553

44. acyl-CoA oxidase (hexanoyl-CoA) (MAR03098), EC 1.3.3.6
   FAD + hexanoyl-CoA => (2E)-hexenoyl-CoA + FADH2  (peroxisome)
   Genes: ACOX3 or ACOX1
   Evidence: PMID 13295225, 3597357

45. (S)-Hydroxyhexanoyl-CoA hydro-lyase (MAR03099), EC 4.2.1.17
   (2E)-hexenoyl-CoA + H2O => (S)-hydroxyhexanoyl-CoA  (peroxisome)
   Genes: HSD17B4 or EHHADH
   Evidence: PMID 8012501, 8188243, 13295248

46. (S)-hydroxyhexanoyl-CoA:NAD+ oxidoreductase (MAR03100), EC 1.1.1.35, 1.1.1.211
   (S)-hydroxyhexanoyl-CoA + NAD+ => 3-oxohexanoyl-CoA + H+ + NADH  (peroxisome)
   Genes: HSD17B4 or EHHADH
   Evidence: PMID 10231530, 10329704, 1550553, 1651711, 7150615, 8188243, 8687463, 9553139

47. butanoyl-CoA:acetyl-CoA C-butanoyltransferase (MAR03101), EC 2.3.1.16
   3-oxohexanoyl-CoA + CoA => acetyl-CoA + butyryl-CoA  (peroxisome)
   Genes: ACAA1 or SCP2
   Evidence: PMID 10806397, 1121274, 1679347, 1735445, 1979337, 2048733, 3194209, 6378901, 8241273, 1550553